The Tmem65 (Tmem65) Family (TC 8.A.205)
=======================================

Transporter Classification Database family. Class 8: Accessory Factors Involved in Transport; subclass 8.A: Auxiliary transport proteins. 7 transport systems.

8.A.205.1.1  Transmembrane protein 65, TMEM65, of 240 aas with possibly 5 - 7 TMSs. There is one peak of low hydrophobicity peaking at residue 30, three more of substantial hydrophobicity between residues 120 - 190) and one C-terminal TMS at residie 220. See family description for the functions and characteristics of this protein, probably relevant to other members of this family (Zhang et al. 2025).
  Example: TMEM65 of Homo sapiens
  Protein: TMEM65 (Q6PI78) - Transmembrane protein 65 - Homo sapiens (Human) - 3 TMS - Cell membrane / Multi-pass membrane protein

8.A.205.1.2  Uncharacterized protein of 392 aas and possibly 4 TMSs in a 1 (near the N-terminus) + 3 (towards the C-terminus). However, there are additional peaks of low hydrophobicity between these more hydrophobic regions.
  Example: UP of Trypanosoma vivax
  Protein: KAG8341291.1 - hypothetical protein TRVL_07881 - Trypanosoma vivax - 3 TMS

8.A.205.1.3  Uncharacterized protein of 776 aas and 3 or 4 TMSs near the C-terminus of the protein, as well as 4 or 5 potential TMSs of low hydrophobicity near the N-terminus (residues 1 - 220).
  Example: UP of Bulinus truncatus
  Protein: KAH9492487.1 - hypothetical protein Btru_025957 - Bulinus truncatus - 1 TMS

8.A.205.1.4  Uncharacterized protein of 304 aas with 3 TMSs near its C-terminus (residues 130 - 250).
  Example: UP of Caenorhabditis bovis
  Protein: CAB3403094.1 - unnamed protein product - Caenorhabditis bovis - 2 TMS

8.A.205.1.5  Uncharacterized protein of 501 aas and 1 TMS near the N-terminus (residues 50 - 70) as well as ~4 TMSs of low hydrophobicity between residues 300 and 400.
  Example: UP of Perkinsus olseni
  Protein: KAF4663749.1 - hypothetical protein FOL46_004607 - Perkinsus olseni - 2 TMS

8.A.205.1.6  Tmem65 protein of 729 aas with probably about 9 or 10 TMSs, 4 or 5 TMSs (residues 30 - 210) and 4 or 5 TMSs (residues 550 - end).
  Example: Tmem65 of Symbiodinium microadriaticum
  Protein: OLP90965.1 - Transmembrane protein 65 - Symbiodinium microadriaticum - 4 TMS

8.A.205.1.8  GAF domain-related protein of 1179 aas with 4 or 5 N-terminal TMSs in a 3 + 1 or 2 TMS arrangement, all between residues 180 and 300.
  Example: GAF domain containing protein of Plasmodium berghei
  Substrates: calcium(2+), sodium(1+)
  Protein: SCM17177.1 - GAF domain-related protein, putative - Plasmodium berghei - 4 TMS